EC 1.14.14.75: fenbendazole monooxygenase (4'-hydroxylating) (BRENDA)
Synonyms: CYP2C19, CYP2J2

Wu, Z.; Lee, D.; Joo, J.; Shin, J.; Kang, W.; Oh, S.; Lee, D.; Lee, S.; Yea, S.; Lee, H.; Lee, T.; Liu, K. CYP2J2 and CYP2C19 are the major enzymes responsible for metabolism of albendazole and fenbendazole in human liver microsomes and recombinant P450 assay systems (2013), Antimicrob. Agents Chemother., 57, 5448-5456 .
Organisms: Homo sapiens
Protein: CYP2C19 (P33261), CYP2J2 (P51589)
Natural substrates and products: fenbendazole + [reduced NADPH-hemoprotein reductase] + O2 -> hydroxyfenbendazole + [oxidized NADPH-hemoprotein reductase] + H2O
Function: physiological function (fenbendazole hydroxylation correlates with both CYP2C19 and CYP2J2 activities)
Localisation: microsome
Source tissue: liver
Names used: CYP2C19; CYP2J2